The Listeria Phage A118 Holin (Hol118) Family (TC 1.E.21)
=========================================================

Transporter Classification Database family. Class 1: Channels/Pores; subclass 1.E: Holins. Superfamily: Holin V Superfamily. 6 transport systems.

1.E.21.1.1  Putative holin
  Example: Putative holin of Dehalococcoides sp GT [Chloroflexi]
  Protein: D3SH02 - Putative uncharacterized protein - Dehalococcoides sp. (strain GT) - 3 TMS

1.E.21.1.2  Uncharacterized protein
  Example: Uncharacterized protein of Facklamia hominis [Firmicutes]
  Protein: K1LIH9 - Uncharacterized protein - Facklamia hominis CCUG 36813 - 3 TMS

1.E.21.1.3  Holin
  Example: Holin of Entereococcal phage BC-611 [Enterococcal phage]
  Protein: K0IV12 - Holin - Enterococcus phage BC-611 - 3 TMS

1.E.21.1.4  Putative holin of 88 aas and 3 TMSs
  Example: Putative holin of Lysinibacillus fusiformi [Firmicutes]
  Protein: K9A5I7 - Uncharacterized protein - Lysinibacillus fusiformis ZB2 - 3 TMS

1.E.21.2.1  Holin, hol118 of 96 aas and 3 TMSs (Kuo et al. 2009). A stably engineered holin-expressing suicidal attenuated strain of Listeria monocytogenes has been used to deliver proteins and DNA to mammalian intestinal epithelial cells (Kuo et al. 2009).
  Example: hol118 of Listeria monocytogenes phage A118 [Firmicute phage]
  Substrates: molecule
  Protein: hol (Q37975) - Putative antiholin - Listeria phage A118 (Bacteriophage A118) - 3 TMS - Host membrane / Multi-pass membrane protein
  PMIDs: 8577256, 10652093
  Pfam: PF06946

1.E.21.2.2  Putative holin
  Example: Putative holin of Bifidobacterium dentium [Actinobacteria]
  Protein: B1S807 - Putative uncharacterized protein - Bifidobacterium dentium ATCC 27678 - 3 TMS